Pyridoxine
Rattus norvegicus, Comparative Toxicogenomics Database, MeSH D011736

Pyridoxine results in increased secretion of protein:
- Nefl (PMID 34677616)

Pyridoxine results in increased expression of mRNA:
- Ppargc1a (PMID 23056435)

Effects on cell and tissue processes:
- [furan affects pyridoxine metabolic process] which results in decreased abundance of Pyridoxine, in Liver (PMID 27402187)
